Caption: Arachidonic acid metabolic pathway and the function of prostaglandins. Phospholipases (PL) A2 release polyunsaturated fatty acids including arachidonic acid (AA) from membrane phospholipids. Oxygenation of AA by cyclooxygenases (COX-1/2) and lipoxygenases (LO) and further metabolization lead to the production of various lipid mediators with diverse functions. AA, arachidonic acid; COX, cyclooxygenase; LOX, lipoxygenase; PGG/H2, prostaglandin G/H2; mPGES-1/2, microsomal prostaglandin E synthetase1/2; cPGES, cystosolic PGES; PGD/F/I S, prostaglandin D/F/I synthetase; PGE/D/F/I, prostaglandin D/E/F/I; TXS, thromboxane synthetase; TXA2, thromboxane A2; HPETE, hydroperoxyeicosatetraenoicacid; LTs, leukotrienes.
Paper: Targeting microsomal prostaglandin E synthase 1 to develop drugs treating the inflammatory diseases. Qian Wang, et al. Am J Transl Res. 2021;13(1):391-419. PMC7847505, Figure 1
Pathway figure: Arachidonic acid metabolic pathway and the function of prostaglandins
